ODAD2
Organism: Homo sapiens
Identifier: Q5T2S8
Protein name: Outer dynein arm-docking complex subunit 2

Regulation collected from pathway and interaction resources:
E2F4 (Transcription factor E2F4) regulates transcription of ODAD2 [HTRIdb; PMID 17531812]
FOXP3 (Forkhead box protein P3) regulates transcription of ODAD2 [HTRIdb; PMID 20554955]

Intercellular roles and location: intracellular